vitamin D3 24-hydroxylase
Rhea reaction RHEA:24968

Enzyme classification: EC 1.14.15.16, vitamin D3 24-hydroxylase
Equation: calcidiol + 2 reduced [adrenodoxin] + O2 + 2 H(+) = secalciferol + 2 oxidized [adrenodoxin] + H2O
Left side:
- calcidiol: CHEBI:17933; formula C27H44O2, charge 0; SMILES C=C1CC[C@H](O)C/C1=C/C=C1\CCC[C@]2(C)[C@@H]([C@H](C)CCCC(C)(C)O)CC[C@@H]12
- O2 [dioxygen]: CHEBI:15379; formula O2, charge 0; SMILES O=O
- 2 x reduced [adrenodoxin]: GENERIC:9998; reactive part [2Fe-2S](1+) (CHEBI:33738)
- 2 x H(+) [hydron]: CHEBI:15378; formula H, charge 1; SMILES [H+]
Right side:
- secalciferol [(24R)-24,25-dihydroxycalciol]: CHEBI:28818; formula C27H44O3, charge 0; SMILES C=C1CC[C@H](O)C/C1=C/C=C1\CCC[C@]2(C)[C@@H]([C@H](C)CC[C@@H](O)C(C)(C)O)CC[C@@H]12
- H2O [water]: CHEBI:15377; formula H2O, charge 0; SMILES O
- 2 x oxidized [adrenodoxin]: GENERIC:9999; reactive part [2Fe-2S](2+) (CHEBI:33737)
Reaction SMILES (left to right): [H][C@@]12CC[C@]([H])([C@H](C)CCCC(C)(C)O)[C@@]1(C)CCC/C2=C\C=C1\C[C@@H](O)CCC1=C.S1[Fe]S[Fe+]1.S1[Fe]S[Fe+]1.O=O.[H+].[H+]>>[H][C@@]12CC[C@]([H])([C@H](C)CC[C@@H](O)C(C)(C)O)[C@@]1(C)CCC/C2=C\C=C1\C[C@@H](O)CCC1=C.S1[Fe+]S[Fe+]1.S1[Fe+]S[Fe+]1.[H]O[H]
Status: approved, chemically balanced.
Gene Ontology function: GO:0008403 25-hydroxycholecalciferol-24-hydroxylase activity
Cross-references: MetaCyc RXN-12069; KEGG R09516

Enzymes curated in Swiss-Prot (3 proteins, 3 organisms):
- Homo sapiens (Human): CYP24A1, 1,25-dihydroxyvitamin D(3) 24-hydroxylase, mitochondrial (Q07973; physiological direction left-to-right; experimental; PMID:11012668, PMID:15574355, PMID:24893882, PMID:8679605)
- Rattus norvegicus (Rat): Cyp24a1, 1,25-dihydroxyvitamin D(3) 24-hydroxylase, mitochondrial (Q09128; physiological direction left-to-right; experimental; PMID:10231362, PMID:2026586)
- Mus musculus (Mouse): Cyp24a1, 1,25-dihydroxyvitamin D(3) 24-hydroxylase, mitochondrial (Q64441; physiological direction left-to-right; by similarity)

Literature: PMID:15574355, PMID:17646648, PMID:15358094, PMID:16617161, PMID:11012668, PMID:16516540, PMID:24893882, PMID:15078099, PMID:15544953, PMID:8679605
